Sigma B Activation (PW064707)

Organism: Bacteria
Category: Signaling

Compounds and other labels in the diagram:
Activation; Adenosine triphosphate; Dopamine; Guanosine diphosphate; Guanosine triphosphate; Magnesium; Pyrophosphate